Organism: Shewanella oneidensis MR-1
Source: RegPrecise 3
Regulator type: Transcription factor
Regulation mode: activator
Size: 3 genes in 1 operons
Method: comparative genomics reconstruction; positions are relative to the first gene's start codon

Regulated operons:
- SO4295-nupC2-nmrP. Site: TAGGAGACAAATGTCCTCTG at -127 (score 5.4). Genes: SO4295 (SO_4295): NAD(P)H oxidoreductase YRKL (EC 1.6.99.-); nupC2 (SO_4296): Nucleoside permease NupC; nmrP (SO_4297): N-Ribosylnicotinamide phosphorylase (EC 2.4.2.1), predicted.

Regulon: PnuR regulon
Biological process: NAD biosynthesis
Regulator family: CRP
Regulator locus tag: SO_4298
Regulog: PnuR - Shewanellaceae
